Organism: Paenarthrobacter aurescens (strain TC1)

Member: Glucose-1-phosphate adenylyltransferase, gene glgC (AAur_2136), UniProt A1R6L8, EC 2.7.7.27
  alpha-D-glucose 1-phosphate + ATP + H(+) = ADP-alpha-D-glucose + diphosphate [RHEA:12120]
  Function: Involved in the biosynthesis of ADP-glucose, a building block required for the elongation reactions to produce glycogen. Catalyzes the reaction between ATP and alpha-D-glucose 1-phosphate (G1P) to produce pyrophosphate and ADP-Glc.
  Evidence for the pathway: by sequence model

Pathway: glycogen biosynthesis (glycan biosynthesis) in Paenarthrobacter aurescens (strain TC1).
